Bloc1s4 (MGI:MGI:1929230)
Organism: Mus musculus
Type: Gene Ontology causal activity model

Annotated activities:
- Bloc1s4 acts causally upstream of or within platelet aggregation [PMID 11110696]
- Bloc1s4 acts causally upstream of or within neuromuscular process controlling balance [PMID 11110696]
- Bloc1s4 acts causally upstream of or within melanosome organization (occurs in pigmented epithelial cell; occurs in pigmented retinal epithelium) [PMID 11110696]
- Bloc1s4 has protein binding; input Gsr [PMID 12576321]
- Bloc1s4 has protein binding; input Bloc1s6 [PMID 12576321]
Other statements:
- Bloc1s4 (part of BLOC-1 complex) [PMID 12576321]